hsa-miR-365b-3p
Homo sapiens, DIANA-TarBase

Experimentally supported targets (144):
ADPRH ANKFY1 ANKRD11 AP1G1 ASF1A ATF2 AZI2 BAG2 BCL2 BRWD1 CBFB CCND2 CHD1 CHD6 CHD8 CLCN3 CLNS1A COQ10B CTTNBP2NL DCTN1 DHX36 DLD DMXL2 DPH6 DPYD
DSE E2F2 EDEM3 EIF2AK2 ELMO1 EMSY EPC1 ETS1 FBXO46 FEZ2 FNBP1 G3BP1 GFOD1 GTPBP4 GYG1 H2AX HDGF HIPK2 HYCC2 IRF8 KANSL1 KAT2A KAT6A KCNN3 KIF3A
L2HGDH LARS1 LCOR LDAH LPP LRRC8B LYSMD3 MACROH2A1 MARK2 MCOLN2 MDM2 MICB MMD MPZL1 MVP MYLIP NFIA NR3C1 NUFIP2 NUP58 OXR1 PAICS PANK3 PAPOLA PAQR8
PCNP PIKFYVE PIP5K1B PLAGL2 PPP1CC PPP2CB PRKCB PRRC1 PSIP1 PSME3 PTEN PTPN12 PTPN6 PTPRJ RAB21 RABGGTA RAC1 RAPGEF6 RBM15B REL RIF1 RIT1 RMP64 RNF138 RPA2
RSBN1L SAAL1 SCAF11 SCAMP1 SEC11C SH3PXD2A SHOC2 SLAMF1 SLC10A7 SLC11A2 SLC35H1 SLC43A3 SLC5A3 SOX9 SRRM1 SRSF11 SSTR2 SSX2IP ST6GAL1 SYNE2 TAOK3 TAPBP TBC1D14 TBC1D31 TECPR1
TLR3 TMX1 TMX4 TNFRSF10A TRAM1 TRPS1 UBAC2 USP14 UTP14C VGLL4 WASHC4 WIPI2 YRDC YWHAZ ZDBF2 ZKSCAN1 ZNF644 ZNF680 ZZEF1
